Type: phenotype
Organism: Homo sapiens

Curated causal relations that act on it:
1. 28S mitochondrial small ribosomal subunit (complex: MRPS12, MRPS14, DAP3, MRPS22, MRPS25, MRPS10, MRPS35, MRPS5, MRPS11, MRPS15, MRPS21, MRPS34, MRPS6, MRPS9, MRPS27, MRPS31, CHCHD1, MRPS24, PTCD3, MRPS26, AURKAIP1, MRPS33, MRPS28, MRPS17, MRPS7, MRPS2, MRPS16, MRPS18C, MRPS23, MRPS18B) up-regulates [this phenotype] (indirect).
  Evidence (PMID 27023846; Homo sapiens): Mitochondrial ribosomes (mitoribosomes) perform protein synthesis inside mitochondria, the organelles responsible for energy conversion and adenosine triphosphate production in eukaryotic cells.
2. 39S mitochondrial large ribosomal subunit (complex: MRPL33, MRPL3, MRPL19, MRPL12, MRPL28, MRPL49, MRPL58, MRPL23, MRPL51, MRPL2, MRPL54, MRPL14, MRPL21, MRPL55, MRPL10, MRPL52, MRPL41, MRPL50, MRPL43, GADD45GIP1, MRPL30, MRPL24, MRPL38, MRPL53, MRPL48, MRPL34, MRPL57, MRPL45, MRPL32, MRPL20, MRPL13, MRPL9, MRPL4, MRPL1, MRPL37, MRPL18, MRPL46, MRPL44, MRPL47, MRPS30, MRPL40, MRPL17, MRPS18A, MRPL22, MRPL16, MRPL39, MRPL35, MRPL15, MRPL36, MRPL27, MRPL11, MRPL42) up-regulates [this phenotype] (indirect).
  Evidence (PMID 25838379): The highly divergent ribosomes of human mitochondria (mitoribosomes) synthesize 13 essential proteins of oxidative phosphorylation complexes.
3. 40S cytosolic small ribosomal subunit (complex: RPS17, RPSA, RPS2, RPS4Y1, RPS3, RPS12, RPS19, RPS27, RPS9, RPS5, RPS10, RPS20, RPS3A, RPS7, RPS8, RPS15A, RPS16, RPS14, RPS23, RPS18, RPS29, RPS13, RPS11, RPS4X, RPS6, RPS15, RPS24, RPS25, RPS26, RPS28, FAU, RPS27A, RPS21, RPS27L, RPS4Y2) up-regulates [this phenotype] (indirect).
  Evidence (PMID 25901680): Ribosomes are translational machineries that catalyse protein synthesis.
4. 60S cytosolic large ribosomal subunit (complex: RPLP1, RPLP2, RPLP0, RPL35A, RPL7, RPL17, RPL13, RPL10, RPL12, RPL9, RPL22, RPL4, RPL3, RPL13A, RPL35, RPL27A, RPL5, RPL21, RPL28, RPL29, RPL34, RPL14, RPL26, RPL15, RPL27, RPL37A, RPL37, RPL7A, RPL23A, RPL23, RPL30, RPL39, RPL31, RPL10A, RPL32, RPL11, RPL8, RPL41, UBA52, RPL38, RPL24, RPL36A, RPL19, RPL18A, RPL6, RPL18, RPL22L1, RPL3L, RPL36AL, RPL39L, RPL10L, RPL26L1, RPL36) up-regulates [this phenotype] (indirect).
  Evidence (PMID 25901680): Ribosomes are translational machineries that catalyse protein synthesis.
5. 80S_cytosolic_ribosome (complex: messenger RNA, 40S cytosolic small ribosomal subunit, 60S cytosolic large ribosomal subunit) up-regulates [this phenotype].
  Evidence (PMID 35489072; Homo sapiens): In eukaryotes, mRNA is recruited to the 43S pre-initiation complex (43S PIC), which consists of the 40S ribosomal subunit, translation initiation factors eIF1, eIF1A, eIF3, eIF5, and a ternary complex (TC) composed of eIF2, GTP and Met-tRNAiMet. 43S PIC binds to the 5′ end of the mRNA and scans along the 5′ untranslated region (5′UTR) in the 3′ direction to find the start codon (AUG) within the context of an optimal Kozak sequence. Start codon recognition stabilizes the 48S initiation complex (48S IC), initiates dissociation of eIF1, eIF1A, eIF2 and eIF5, and promotes recruitment of the 60S ribosomal subunit to form 80S IC ready to enter the elongation cycle of protein synthesis.
6. EIF2S1 (Eukaryotic translation initiation factor 2 subunit 1) up-regulates [this phenotype] (indirect).
  Evidence (PMID 31226023; Homo sapiens): Activated PERK phosphorylates the α subunit of eukaryotic initiation factor 2 (eIF2α), which inhibits the conversion of inactive GDP-bound eIF2α back to the active GTP-bound form, thereby suppressing translation initiation.The resulting global attenuation of protein synthesis reduces the ER protein influx and allows the ER to reprogram for preferential expression of UPR genes.
  Evidence (PMID 11381086; Homo sapiens): Translation initiation is inhibited in cells exposed to different stressful conditions. The phosphorylation of the α subunit of eukaryotic translation initiation factor 2 (eIF2α) plays an important role in this stereotyped response, and is mediated by distinct kinases that are activated by specific stress signals. When phosphorylated on serine 51, eIF2α binds to and inhibits the guanine nucleotide exchange factor, eIF2B. The latter is required for the formation of the eukaryotic translational preinitiation complexes, and its sequestration in an inactive complex with phosphorylated eIF2α inhibits the initiation step of protein synthesis.
7. EIF4E (Eukaryotic translation initiation factor 4E) up-regulates [this phenotype] (indirect).
  Evidence (PMID 15094766; Homo sapiens): A key player in the regulation of translation is the mRNA 5' cap-binding protein eIF4E, which is the rate-limiting member of the eIF4F complex
8. LARP4B (La-related protein 4B) up-regulates [this phenotype] (indirect).
  Evidence (PMID 20573744; Homo sapiens): Our data suggest LARP4B to act as a general stimulatory factor of translation, associated in poly(A)-mRNA-bound mRNP complexes. Under physiological conditions, LARP4B co-sedimented with polysomes in cellular extracts, suggesting a role in translation. In agreement with this notion, overexpression of LARP4B stimulated protein synthesis, whereas knockdown of the factor by RNA interference impaired translation of a large number of cellular mRNAs.
9. EIF4E2/GIGYF1 complex (complex: EIF4E2, GIGYF1) down-regulates [this phenotype] (indirect).
  Evidence (PMID 30917308; Homo sapiens): 4EHP forms complexes with the GYF domain-containing proteins GIGYF1 and GIGYF2, which are critical for this translational repression
10. EIF4E2/GIGYF2 complex (complex: EIF4E2, GIGYF2) down-regulates [this phenotype] (indirect).
  Evidence (PMID 22751931; Homo sapiens, HeLa-S3 cell): A Novel 4EHP-GIGYF2 Translational Repressor Complex Is Essential for Mammalian Development m4EHP and/or GIGYF2 proteins repress translation.
11. FUS (RNA-binding protein FUS) down-regulates [this phenotype] (indirect).
  Evidence (PMID 33082139; Homo sapiens, HEK-293 cell; P35637:p.Pro525Leu (mutation increasing interaction); P35637:p.Pro521Gly (mutation increasing interaction)): When mTORC2 is inhibited, FUS is recruited to polyribosomes to promote translation inhibition and polyribosome stalling. Panel iv, ALS-FUS R521G and P525L mutants that localize more prominently to the cytoplasm also associate more abundantly with polyribosomes to inhibit translation and protein synthesis.
12. GSK3B (Glycogen synthase kinase-3 beta) down-regulates [this phenotype] (indirect).
  Evidence (PMID 15829723; Homo sapiens, skeletal muscle): GSK-3beta is a serine/threonine kinase that can block translation that is initiated by eukaryotic initiation factor-2B (24) and may thereby reduce protein synthesis.
13. Stress_granules (phenotype) down-regulates [this phenotype] (indirect).
  Evidence (PMID 27920254; Homo sapiens): Stress granules (SGs) are large macromolecular aggregates that contain translation initiation complexes and mRNAs. Stress granule formation coincides with translational repression, and stress granules actively signal to mediate cell fate decisions by signaling to the translation apparatus to (i) maintain translational repression, (ii) mount various transcriptional responses, including innate immunity, and (iii) repress apoptosis.

Regulated entity: Protein_synthesis
Identifier: SIGNOR-PH29